Data on one enzyme class from the literature (BRENDA) (part 12 of 23)
Reaction: triacylglycerol + H2O = diacylglycerol + a carboxylate
Substrates and products in Oryza sativa: diacylglycerol + H2O -> fatty acid + acylglycerol [Bhardwaj 2001]; enzyme also provides phospholipase A2 activity, it preferentially hydrolyzes the sn-2-position of the substrate [Bhardwaj 2001]; phosphatidylethanolamine + H2O -> ? [Bhardwaj 2001]; phosphocholine + H2O -> ? [Bhardwaj 2001]; triolein + H2O -> diolein + oleate (enzyme shows no positional specificity towards the triacylglycerol) [Bhardwaj 2001]; 1-naphthyl acetate + H2O -> 1-naphthol + acetate (36.9% activity compared to rice bran oil) [Vijayakumar 2013]; 1-naphthyl butyrate + H2O -> 1-naphthol + butyrate (18.8% activity compared to rice bran oil) [Vijayakumar 2013]; 4-nitrophenyl acetate + H2O -> 4-nitrophenol + acetate (0.2% activity compared to rice bran oil) [Vijayakumar 2013]; coconut oil + H2O -> ? (47.9% activity compared to rice bran oil) [Vijayakumar 2013]; olive oil + H2O -> ? (95.3% activity compared to rice bran oil) [Vijayakumar 2013]; palm oil + H2O -> ? (77.7% activity compared to rice bran oil) [Vijayakumar 2013]; rice bran oil -> ? (100% activity) [Vijayakumar 2013]; sunflower oil + H2O -> ? (91.7% activity compared to rice bran oil) [Vijayakumar 2013]; triacetin + H2O -> ? (120% activity compared to rice bran oil) [Vijayakumar 2013]; tributyrin + H2O -> ? (92.6% activity compared to rice bran oil) [Vijayakumar 2013]; trimyristin + H2O -> ? (90.1% activity compared to rice bran oil) [Vijayakumar 2013]; tripalmitin + H2O -> ? (82.1% activity compared to rice bran oil) [Vijayakumar 2013]; tristearin + H2O -> ? (72.9% activity compared to rice bran oil) [Vijayakumar 2013]
Activators (+) in Oryza sativa: potassium acetate (20-200 mM, 4-5fold increase in activity) [Bhardwaj 2001]; Sodium acetate (20 mM, 2fold increase in activity, no effect at higher concentration at pH 7.5) [Bhardwaj 2001]
Inhibitors (-) in Oryza sativa: Cd2+ (about 70% inhibition at 2 mM) [Bhardwaj 2001]; CHAPS (inhibitory at 0.5 mM) [Bhardwaj 2001]; Cu2+ (about 70% inhibition at 2 mM) [Bhardwaj 2001]; Digitonin (inhibitory at 0.5 mM) [Bhardwaj 2001]; diisopropyl fluorophosphate (inhibits both lipase and phospholipase activities of the enzyme) [Bhardwaj 2001]; Mg2+ (about 70% inhibition at 2 mM) [Bhardwaj 2001]; no inhibition by Ca2+, Triton X-100 and NP-40 decreased the activity marginally at lower concentrations and then restorde the activity at 4 mM [Bhardwaj 2001]; SDS (50% inhibition at 2mM) [Bhardwaj 2001]; Zn2+ (about 70% inhibition at 2 mM) [Bhardwaj 2001]
KM in Oryza sativa: 1.02 mM for phosphocholine (pH 7.5, 37°C) [Bhardwaj 2001]; 6.71 mM for triolein (pH 7.5, 37°C) [Bhardwaj 2001]; 0.04533 mM for 4-nitrophenyl acetate (native enzyme, at pH 7.4 and 25°C) [Vijayakumar 2013]; 0.1089 mM for Triacetin (native enzyme, at pH 7.4 and 25°C) [Vijayakumar 2013]; 0.1408 mM for Triacetin (recombinant enzyme, at pH 7.4 and 25°C) [Vijayakumar 2013]; 2.766 mM for 4-nitrophenyl acetate (recombinant enzyme, at pH 7.4 and 25°C) [Vijayakumar 2013]
kcat in Oryza sativa: 0.1 s-1 for Triacetin (native enzyme, at pH 7.4 and 25°C) [Vijayakumar 2013]; 0.32 s-1 for Triacetin (recombinant enzyme, at pH 7.4 and 25°C) [Vijayakumar 2013]; 0.36 s-1 for 4-nitrophenyl acetate (native enzyme, at pH 7.4 and 25°C) [Vijayakumar 2013]; 0.44 s-1 for 4-nitrophenyl acetate (recombinant enzyme, at pH 7.4 and 25°C) [Vijayakumar 2013]
Specific activity in Oryza sativa: 0.00012 µmol/min/mg (purified enzyme, phospholipase activity) [Bhardwaj 2001]; 0.38 µmol/min/mg (purified enzyme, lipase activity) [Bhardwaj 2001]; 292.4 µmol/min/mg (after 3.41fold purification, with triacetin as substrate, at pH 7.4 and 25°C) [Vijayakumar 2013]; 998 µmol/min/mg (after 3.41fold purification, with triacetin as substrate, at pH 7.4 and 25°C) [Vijayakumar 2013]
Source tissue in Oryza sativa: seed coat [Bhardwaj 2001]
Post-translational modification in Oryza sativa: glycoprotein [Bhardwaj 2001]
Subunits in Oryza sativa: x * 40000, SDS-PAGE [Vijayakumar 2013]; x * 36680, calculated from amino acid sequence [Vijayakumar 2013]
Molecular weight in Oryza sativa: 9400 Da (gel filtration and MALDI) [Bhardwaj 2001]; 36680 Da (x * 36680, calculated from amino acid sequence) [Vijayakumar 2013]; 40000 Da (x * 40000, SDS-PAGE) [Vijayakumar 2013]
pH optimum in Oryza sativa: 11 [Bhardwaj 2001]; 7.4 [Vijayakumar 2013]
Temperature optimum in Oryza sativa: 80 °C [Bhardwaj 2001]; 25 °C [Vijayakumar 2013]
pH stability in Oryza sativa: 6-7.4 (remains stable) [Vijayakumar 2013]
Thermal stability in Oryza sativa: 20-90 °C (completely stable up to 40°C, 65% remaining activity at 60°C after 1 h, 76°C is the transition temperature, the enzyme is still active and retains most of its secondary structure at 90°C, 34% remaining activity at 90°C after 15 min pretreatment at 90°C, 16% remaining activity at 37°C after 15 min pretreatment at 90°C) [Bhardwaj 2001]
Cloning in Oryza sativa: expressed in Escherichia coli (DE3)pLysS, RIL(DE3)pLysS, Rosetta(DE3)pLysS and Origami(DE3)pLysS cells (insoluble inclusion bodies) or in Pichia pastoris X-33 cells (secretory protein) [Vijayakumar 2013]
Purification in Oryza sativa: 7.6fold to homogeneity [Bhardwaj 2001]; DEAE-Sepharose column chromatography [Vijayakumar 2013]
Renaturation in Oryza sativa: using 0.05 M phosphate buffer, 2 M urea, 0.5 M oxidized glutathione and 0.001 M reduced glutathione, pH 7.4, at 4°C [Vijayakumar 2013]
Reaction and mechanism in Bacillus subtilis: triacylglycerol + H2O = diacylglycerol + a carboxylate (the catalytic triad consists of Ser, His, and Asp residues, as for serine proteases, the enzyme contains no lid structure) [Maruyama 2003]
Substrates and products in Bacillus subtilis: 1,2-dilauryl-rac-glycero-3-glutaric acid resorufinester + H2O -> ? [Jไger 1995]; 4-nitrophenyl palmitate + H2O -> 4-nitrophenol + palmitate [Jไger 1995]; substrate specificity of the extracellular enzyme, the enzyme shows low activity [Jไger 1995]; triolein + H2O -> diolein + oleate [Jไger 1995]; 4-nitrophenol butyrate + H2O -> 4-nitrophenol + butyrate [Maruyama 2003]; enzyme does not possess protease activity and does not hydrolyze peptide bonds, no activity with N-benzoyl-L-tyrosine 4-nitroanilide [Maruyama 2003]; tributyrin + H2O -> dibutyrin + butyrate [Maruyama 2003]; 4-nitrophenyl laurate + H2O -> 4-nitrophenol + laurate [Hasan 2007]; long-chain triacylglycerol + H2O -> diacylglycerol + a carboxylate [Hasan 2007]
Metals and ions in Bacillus subtilis: Ba2+ (about 7.5% activation at 1 mM) [Hasan 2007]; Ca2+ (35% activation at 1 mM) [Hasan 2007]; Fe2+ (35% activation at 1 mM) [Hasan 2007]; Mg2+ (40% activation at 1 mM) [Hasan 2007]; Mn2+ (35% activation at 1 mM) [Hasan 2007]; the enzyme is not affected by 1 mM of K+ [Hasan 2007]
Inhibitors (-) in Bacillus subtilis: acetone (inhibitory effect of organic solvents, overview) [Hasan 2007]; Co2+ [Hasan 2007]; Cu2+ [Hasan 2007]; EDTA (about 22% inhibition at 1 mM) [Hasan 2007]; ethanol (inhibitory effect of organic solvents, overview) [Hasan 2007]; Isopropanol (inhibitory effect of organic solvents, overview) [Hasan 2007]; Na+ [Hasan 2007]; PMSF (about 15% inhibition at 1 mM) [Hasan 2007]; SDS (20% inhibition at 1 mM) [Hasan 2007]; Zn2+ [Hasan 2007]
KM in Bacillus subtilis: 5.05 mM for 4-nitrophenyl laurate (pH 8.0, 37°C) [Hasan 2007]
Localisation in Bacillus subtilis: extracellular [Jไger 1995]; extracellular (secretion to the medium, native and recombinant enzyme) [Maruyama 2003]
Subunits in Bacillus subtilis: x * 19400, SDS-PAGE [Jไger 1995]; x * 62000, SDS-PAGE x * 24000, SDS-PAGE [Hasan 2007]
Molecular weight in Bacillus subtilis: 19400 Da (x * 19400, SDS-PAGE) [Jไger 1995]; 24000 Da (x * 62000, SDS-PAGE x * 24000, SDS-PAGE) [Hasan 2007]; 62000 Da (x * 62000, SDS-PAGE x * 24000, SDS-PAGE) [Hasan 2007]
pH optimum in Bacillus subtilis: 7 (assay at) [Maruyama 2003]; 10 [Hasan 2007]
pH range in Bacillus subtilis: 4-11 (pH profile, overview) [Hasan 2007]
Temperature optimum in Bacillus subtilis: 25 °C (assay at) [Maruyama 2003]; 37 °C (assay at) [Hasan 2007]
Temperature range in Bacillus subtilis: 40-90 °C (temperature profile, overview) [Hasan 2007]
pH stability in Bacillus subtilis: 4 (1 h, 37°C, purified native enzyme, 14% remaining activity) [Hasan 2007]; 5 (1 h, 37°C, purified native enzyme, 24% remaining activity) [Hasan 2007]; 6 (1 h, 37°C, purified native enzyme, 44% remaining activity) [Hasan 2007]; 7 (1 h, 37°C, purified native enzyme, 52% remaining activity) [Hasan 2007]; 8 (1 h, 37°C, purified native enzyme, 68% remaining activity) [Hasan 2007]; 9 (1 h, 37°C, purified native enzyme, 74% remaining activity) [Hasan 2007]; 10 (1 h, 37°C, purified native enzyme, completely stable) [Hasan 2007]; 11 (1 h, 37°C, purified native enzyme, 90% remaining activity) [Hasan 2007]
Thermal stability in Bacillus subtilis: 40 °C (1 h, purified native enzyme, 99% remaining activity) [Hasan 2007]; 50 °C (1 h, purified native enzyme, 92% remaining activity) [Hasan 2007]; 60 °C (1 h, purified native enzyme, 76% remaining activity) [Hasan 2007]; 70 °C (1 h, purified native enzyme, 38% remaining activity) [Hasan 2007]; 75 °C (1 h, purified native enzyme, 25% remaining activity) [Hasan 2007]; 85 °C (1 h, purified native enzyme, 9.7% remaining activity) [Hasan 2007]; 90 °C (1 h, purified native enzyme, 6.9% remaining activity) [Hasan 2007]
Cloning in Bacillus subtilis: gene lipA, expression in Bacillus megaterium WH320 [Maruyama 2003]
Purification in Bacillus subtilis: recombinant extracellular enzyme, expressed in Bacillus megaterium, from culture supernatant, to more than 90% purity [Maruyama 2003]; native isozymes to homogeneity by acetone fractionation, anion exchange chromatography, gel filtration, and hydroxylapatite adsorption chromatography [Hasan 2007]
Substrates and products in Bacillus cereus: (R,S)-flurbiprofen ethyl ester + H2O -> (S)-flurbiprofen ethyl ester + (R)-flurbiprofen + ethanol (enantioselective reaction) [Chen 2007]; ethyl 2-arylpropanoate + H2O -> ethanol + (R)-2-arylpropanoate [Chen 2007]; substrate specificity, the enantioselective lipase hydrolyzes 4-nitrophenyl esters with acyl chain lengths between C4 and C12, and shows high enantioselectivity toward the R-isomer of ethyl 2-arylpropanoate, overview [Chen 2007]; olive oil + H2O -> ? [Dutta 2009]
Metals and ions in Bacillus cereus: the enzyme activity is not affected by Ca2+ or Na+ [Chen 2007]; Ca2+ (104% increase in activity in the presence of 1 mM Ca2+) [Dutta 2009]; Co2+ (112.56% increase in activity in the presence of 0.1 mM Co2+, the stimulatory effect is not observed at higher concentrations) [Dutta 2009]; Cu2+ (83.03% increase in activity in the presence of 1 mM Cu2+) [Dutta 2009]; Mg2+ (46.66% increase in activity in the presence of 0.1 mM Mg2+, the stimulatory effect is not observed at higher concentrations) [Dutta 2009]; Zn2+ (41.5% increase in activity in the presence of 1 mM Zn2+, the stimulatory effect is not observed at higher concentrations) [Dutta 2009]
Activators (+) in Bacillus cereus: Triton X-100 [Chen 2007]; Tween-20 [Chen 2007]; Tween-40 [Chen 2007]; Tween-80 [Chen 2007]; sodium deoxycholate (23% increase in activity at 0.5% (w/v)) [Dutta 2009]; sodium taurocholate (20% increase in activity at 0.5% (w/v)) [Dutta 2009]
Inhibitors (-) in Bacillus cereus: Co2+ [Chen 2007]; Cu2+ [Chen 2007]; K+ [Chen 2007]; Mg2+ [Chen 2007]; Mn2+ [Chen 2007]; Ni2+ [Chen 2007]; SDS [Chen 2007]; Zn2+ [Chen 2007]; benzalkonium chloride (little inhibitory effect) [Dutta 2009]; Brij 35 (little inhibitory effect) [Dutta 2009]; cetyltrimethylammonium bromide [Dutta 2009]; cholic acid (90% residual activity at 0.5% (w/v)) [Dutta 2009]; Co2+ (38.83% residual activity at 5 mM) [Dutta 2009]; Fe3+ (complete inhibition at 5 mM) [Dutta 2009]; Mn2+ (complete inhibition at 5 mM) [Dutta 2009]; Polyethylene glycol (little inhibitory effect) [Dutta 2009]; Sn2+ (complete inhibition at 5 mM) [Dutta 2009]; Span 40 (little inhibitory effect) [Dutta 2009]; Triton X-100 [Dutta 2009]; Tween 20 (little inhibitory effect) [Dutta 2009]; Tween 80 (little inhibitory effect) [Dutta 2009]; Zn2+ (72.41% residual activity at 5 mM) [Dutta 2009]
Specific activity in Bacillus cereus: 218.5 µmol/min/mg (purified enzyme, substrate (R,S)-flurbiprofen ethyl ester) [Chen 2007]
Subunits in Bacillus cereus: x * 42000, SDS-PAGE [Chen 2007]
Molecular weight in Bacillus cereus: 42000 Da (x * 42000, SDS-PAGE) [Chen 2007]
pH optimum in Bacillus cereus: 9 [Chen 2007]; 8 [Dutta 2009]
pH range in Bacillus cereus: 7-10 [Chen 2007]; 7.6-9 (at 60°C, using Tris-HCl buffer) [Dutta 2009]; 9-10 (at 60°C, using glycine-NaOH buffer) [Dutta 2009]
Temperature optimum in Bacillus cereus: 33 °C [Chen 2007]; 60 °C [Dutta 2009]
pH stability in Bacillus cereus: 8.5-10 (purified enzyme, stable) [Chen 2007]
Thermal stability in Bacillus cereus: 20-35 °C (3 h, purified enzyme, 92% remaining activity at 35°C) [Chen 2007]; 30-70 °C (lipase activity increases progressively with increase in temperature and maximum activity is found to be at 60°C, then the activity decreases with further increase in temperature) [Dutta 2009]
Stability in Bacillus cereus: the enzyme remains stable in the presence of trypsin [Dutta 2009]
Oxidation stability in Bacillus cereus: the enzyme is stable in the presence of oxidizing agents like 1% (v/v) hydrogen peroxide and 1% (w/v) sodium hypochlorite [Dutta 2009]
Organic solvents in Bacillus cereus: commercial detergents enhance the enzyme activity, the enzyme retains 60% or more activity in presence of commercial detergents [Dutta 2009]; SDS (SDS has little stimulatory effect) [Dutta 2009]
Purification in Bacillus cereus: native enzyme from strain C71 1092fold by ammonium sulfate fractionation, hydrophobic interaction chromatography, and two steps of ion exchange chromatography [Chen 2007]
Application in Bacillus cereus: synthesis (the enantioselective lipase shows potential to be used as a catalyst to prepare optically pure pharmaceuticals) [Chen 2007]
Substrates and products in Pseudomonas fragi: substrate specificity, the enzyme prefers triacylglycerides with short fatty acid chains [Alquati 2002]; tributyrin + H2O -> dibutyrin + butyrate (preferred substrate) [Alquati 2002]; tricaprylin + H2O -> dicaprylin + caprylate [Alquati 2002]; trilaurin + H2O -> dilaurin + laurate [Alquati 2002]; trimyristin + H2O -> dimyristin + myristate [Alquati 2002]; triolein + H2O -> diolein + oleate (low activity) [Alquati 2002]; tripalmitin + H2O -> dipalmitin + palmitate [Alquati 2002]; tristearin + H2O -> distearin + stearate (low activity) [Alquati 2002]; glyceryl trioctanoate + H2O -> glycerol + octanoate [Gatti-Lafranconi 2008]
Metals and ions in Pseudomonas fragi: method to render ferromagnetic as well as amphipatic properties to the enzyme. The magnetic lipase dispersed in colloidal state in organic solvents exerts high enzymic activity for ester synthesis and is magnetically recovered from the reaction mixture [Takahashi 1987]; Ca2+ (binding involves residues D217 and D262) [Alquati 2002]
Activators (+) in Pseudomonas fragi: polyoxyethylene sorbitan monooleate (0.5%, weak activation) [Nishio 1987]
Inhibitors (-) in Pseudomonas fragi: cetyl trimethylammonium bromide [Nishio 1987]; Co2+ (1 mM, 13% inhibition) [Nishio 1987]; dodecyltrimethylammonium chloride [Nishio 1987]; Fe2+ (1 mM, 63% inhibition) [Nishio 1987]; Fe3+ (1 mM, 67% inhibition) [Nishio 1987]; Hg2+ (1 mM, 16% inhibition) [Nishio 1987]; Mn2+ (1 mM, 18% inhibition) [Nishio 1987]; n-dodecyltrimethylammonium bromide [Nishio 1987]; Pb2+ (1 mM, 22% inhibition) [Nishio 1987]; polyoxyethylene oleyl ether [Nishio 1987]; Sn2+ (1 mM, 20% inhibition) [Nishio 1987]; Sodium dodecyl sulfate [Nishio 1987]; sorbitan monooleate [Nishio 1987]; Zn2+ (1 mM, 65% inhibition) [Nishio 1987]
Variants in Pseudomonas fragi: D2Y/H30N (mutant shows elevated thermal stability with half-lives of 125 min at 37°C and 44 min at 42°C) [Gatti-Lafranconi 2008]; R127G/R152H (mutant shows elevated thermal stability with half-lives of 98 min at 37°C and 38 min at 42°C) [Gatti-Lafranconi 2008]; R127G/R152H/D2Y/H30N (mutant shows elevated thermal stability with half-lives of more than 4 h at 37°C and more than 100 min at 42°C) [Gatti-Lafranconi 2008]; R127G/R152H/K205Q/S271T (mutant shows elevated thermal stability with half-lives of 154 min at 37°C and 47 min at 42°C) [Gatti-Lafranconi 2008]; R127G/R152H/R70S/V121I/T131K/K205Q/S271T (mutant shows elevated thermal stability with half-lives of 132 min at 37°C and 52 min at 42°C) [Gatti-Lafranconi 2008]
Subunits in Pseudomonas fragi: x * 33000, SDS-PAGE [Nishio 1987]; three-dimensional structure modelling and analysis, overview [Alquati 2002]
Molecular weight in Pseudomonas fragi: 33000 Da (x * 33000, SDS-PAGE) [Nishio 1987]
pH optimum in Pseudomonas fragi: 9 [Nishio 1987]; 8 [Alquati 2002]
pH range in Pseudomonas fragi: 7-10 (pH 7.0: about 55% of maximal activity, pH 10.0: about 40% of maximal activity) [Nishio 1987]
Temperature optimum in Pseudomonas fragi: 65 °C [Nishio 1987]; 29 °C [Alquati 2002]; 10 °C [Gatti-Lafranconi 2008]
Temperature range in Pseudomonas fragi: 40-80 °C (40°C: about 55% of maximal activity, 80°C: about 90% of maximal activity) [Nishio 1987]; 10-50 °C (59% of maximal activity at 10°C, 15% at 50°C) [Alquati 2002]
pH stability in Pseudomonas fragi: 6.5-10.5 (30°C, 24 h, stable) [Nishio 1987]; 8-10.5 (50°C, 24 h) [Nishio 1987]
Thermal stability in Pseudomonas fragi: 51 °C (pH 9.0, 24 h, stable up to) [Nishio 1987]; 10 °C (60% remaining activity of the purified recombinant enzyme) [Alquati 2002]; 27 °C (half-life of the purified recombinant enzyme is about 5 h) [Alquati 2002]; 50 °C (nearly complete loss of activity within a few min of the purified recombinant enzyme) [Alquati 2002]; 10-42 °C (the wild type enzyme displays high activity at 10°C, but it is easily inactivated with half-lives of 4 h at 29°C, 83 min at 37°C, and 19 min at 42°C) [Gatti-Lafranconi 2008]
Organic solvents in Pseudomonas fragi: Ethanol (inactivates at 45°C) [Nishio 1987]; Methanol (inactivates at 45°C) [Nishio 1987]
Cloning in Pseudomonas fragi: DNA and amino acid sequence determination and analysis, expression of His-tagged enzyme in Escherichia coli at 27°C [Alquati 2002]; expressed in Escherichia coli BL21 (DE3) cells [Gatti-Lafranconi 2008]
Purification in Pseudomonas fragi: recombinant His-tagged enzyme from Escherichia coli by metal-chelating affinity chromatography, the His-tag is cleaved off by Tev protease [Alquati 2002]
Reaction and mechanism in Thermomyces lanuginosus: triacylglycerol + H2O = diacylglycerol + a carboxylate (the catalytic triad consists of Ser, His, and Asp residues, as for serine proteases) [Maruyama 2003]; triacylglycerol + H2O = diacylglycerol + a carboxylate (activity required deprotonation of the catalytic His residue) [Poulsen 2005]
Substrates and products in Thermomyces lanuginosus: 1,2-dioleoylglycerol + H2O -> oleic acid + ? [Che Omar 1987]; methyl linoleate + H2O -> methanol + linolic acid [Che Omar 1987]; methyl linolenate + H2O -> methanol + linoleic acid [Che Omar 1987]; methyl oleate + H2O -> methanol + oleic acid [Che Omar 1987]; 1,3-positional specific lipase [Che Omar 1987]; polyethylene sorbitan monooleate + H2O -> ? (i.e. Tween 80) [Che Omar 1987]; Span 85 + H2O -> ? [Che Omar 1987]; trilaurin + H2O -> lauric acid + ? [Che Omar 1987]; trioleoylglycerol + H2O -> oleic acid + ? [Che Omar 1987]; enzyme does not possess protease activity and does not hydrolyze peptide bonds, no activity with N-benzoyl-L-tyrosine 4-nitroanilide [Maruyama 2003]; tributyrin + H2O -> dibutyrin + butyrate [Maruyama 2003]; triolein + H2O -> diolein + oleate [Poulsen 2005, Chew 2008]; palm olein + H2O -> ? (28% conversion in 6 h) [Chew 2008]; butanol + butanoate -> butyl butanoate + H2O [Martins 2013]; 4-nitrophenyl butanoate + H2O -> 4-nitrophenol + butanoate [Crooks 1995]; ethanol + soybean oil -> ? (transesterification reaction) [Rodrigues 2010]; 4-nitrophenyl palmitate + H2O -> 4-nitrophenol + palmitate [Raita 2010]
Metals and ions in Thermomyces lanuginosus: Ca2+ (enhances activity) [Che Omar 1987]; K+ (enhances activity) [Che Omar 1987]; Li+ (enhances activity) [Che Omar 1987]
Inhibitors (-) in Thermomyces lanuginosus: Co2+ [Che Omar 1987]; Cu2+ [Che Omar 1987]; EDTA (1 mM, 11% inhibition) [Che Omar 1987]; Hg2+ [Che Omar 1987]; Mg2+ (1 mM, 17% inhibition) [Che Omar 1987]; Ni2+ [Che Omar 1987]; Sn2+ [Che Omar 1987]; Zn2+ (1 mM, 17% inhibition) [Che Omar 1987]; palm olein water content above 3.6% (v/v) inhibits the activity of lipase [Chew 2008]
KM in Thermomyces lanuginosus: Km-value: 14.2 mg/ml for trilaurin [Che Omar 1987]
Source tissue in Thermomyces lanuginosus: commercial preparation [Martins 2013, Crooks 1995, Verdugo 2011, Babaki 2015, Firdaus 2016, Rodrigues 2010, Raita 2010]
Subunits in Thermomyces lanuginosus: monomer (1 * 39000, SDS-PAGE) [Che Omar 1987]
Molecular weight in Thermomyces lanuginosus: 39000 Da (gel filtration) [Che Omar 1987]
pH optimum in Thermomyces lanuginosus: 7 [Che Omar 1987]; 7 (assay at) [Maruyama 2003]; 6 (broad optimum, influence of pH on catalytic mechanism, overview) [Poulsen 2005]
pH range in Thermomyces lanuginosus: 4-10.5 (pH profile, the enzyme is active under acidic conditions and shows 70.6% of maximal activity at pH 4.0) [Poulsen 2005]
Temperature optimum in Thermomyces lanuginosus: 45 °C [Che Omar 1987]; 25 °C (assay at) [Maruyama 2003]
Thermal stability in Thermomyces lanuginosus: 45 °C (24 h, stable) [Che Omar 1987]; 60 °C (20 h, stable) [Che Omar 1987]; 65 °C (60 min, stable) [Che Omar 1987]
Cloning in Thermomyces lanuginosus: expression in Aspergillus sp. [Raita 2010]
Application in Thermomyces lanuginosus: synthesis (use of enzyme immobilized on styrene-divinylbenzene beads for the synthesis of butyl butanoate using n-hexane as solvent. The enzyme presents high initial reaction rates up to 1.0 M butanoic acid, and allows a productivity of 14.5 mmol/g/h) [Martins 2013]; synthesis (solubilization in sodium bis-(2-ethylhexyl)sulfosuccinate-stabilized water-in-oil microemulsions in n-heptane and analysis of hydrolysis and condensation activity. Condensation activity is essentially independent of temperature over the range 5 to 37°C. The stability over a 30-day period is very good at all pH levels (6.1, 7.2, 9.3) and R values studied (5, 7.5, 10, 20), except when high pHs and low R values are combined) [Crooks 1995]; synthesis (use of enzyme as biocatalyst to obtain a second generation biodiesel-like biofuel by the conversion of sunflower oil into a blend of fatty acid ethyl esters (FAEE), monoacylglycerols (MG) and diacylglycerols (DG). pH, molar ratio of ethanol to oil and water content influence the conversion in the systems. Low temperatures (20°C), high pH values (close to 12), and an oil/ethanol volume ratios of 3.4/1 provide conversions around 70% and kinematic viscosities about 8.5 mm2/s after 1 h reaction) [Verdugo 2011]; synthesis (synthesis of biodiesel from canola oil. Enzyme immobilized on epoxy-functionalized silica reaches to 100% yield at 10% tert-butanol. Presence of water significantly increases fatty acid methyl ester yield. 95% residual activity after 16 reaction cycles) [Babaki 2015]; synthesis (conversion of plant oil to 92-97% of biodiesel is feasible at 1% enzyme load (24 h, 35°C) using the feedstocks containing 2-20% of water, 0-10% of glycerol, 0-20% of free fatty acids. The enzyme can be collected in a narrow white layer settled between biodiesel and glycerol-water phases,containing also free fatty acids and monoglycerides. The lipase can be then reused after compensation for 5-10% loss of the enzyme. The main contaminants in the produced biodiesel are free fatty acids (2-6%) and monoglycerides (1-3%). Major amounts of free fatty acids and monoglycerides are removed after brief mixing of biodiesel with alkali (2-5% of 5 M NaOH) and centrifugation) [Firdaus 2016]; synthesis (immobilization and stabilization of lipase on aldehyde-Lewatit. Over 90% of lipase activity is recovered after the immobilization, the immobilized enzyme is 10fold more thermostable than the commercial preparation, Lipozyme TL-IM. The stabilized preparation catalyzes enzymatic transesterification of ethanol and soybean oil. With 7.5:1 molar ratio of ethanol:soybean oil, 15% immobilized enzyme and 4% water at 30°C in the presence of n-hexane, the transesterification reaches 100% conversion, while in solvent-free system the yield is 75%. At stoichiometric molar ratio, the yield is 70% conversion after 10 h of reaction in both systems. A two step ethanolysis produces 100% conversion after 10 h of reaction in both solvent and solvent-free systems) [Rodrigues 2010]
Application in Thermomyces lanuginosus: synthesis (synthesis of biodiesel from palm olein by ethanolysis using protein-coated microcrystals. Addition of tert-butanol markedly increases the biocatalyst activity and stability. Optimized reactions (20%, w/w protein-coated microcrystal-lipase to triacylglycerol and 1:4 fatty acid equivalence/ethanol molar ratio) lead to the production of alkyl esters from palm olein at 89.9% yield on molar basis after incubation at 45°C for 24 h in the presence of tert-butanol at a 1:1 molar ratio to triacylglycerol. Crude palm oil and palm fatty acid distillate are also converted to biodiesel with 82.1 and 75.5% yield, respectively) [Raita 2010]
Natural substrates and products in Ralstonia sp.: triacylglycerol + H2O -> diacylglycerol + a carboxylate (of several natural oils, e.g. cottonseed oil, corn oil, palm oil, wheatgerm oil, soybean oil, rapeseed oil, coconut oil, linseed oil, peanut oil, and olive oil in descending activity, overview) [Quyen 2005]; tributyrin + H2O -> dibutyrin + butyrate [Quyen 2005]; tricaprylin + H2O -> dicaprylin + caprylate [Quyen 2005]; triolein + H2O -> diolein + oleate (olive oil) [Quyen 2005]
Substrates and products in Ralstonia sp.: 4-nitrophenyl caprylate + H2O -> 4-nitrophenol + caprylate (preferred 4-nitrophenyl substrate of the recombinant enzyme) [Quyen 2005]; 4-nitrophenyl myristate + H2O -> 4-nitrophenol + myristate (preferred 4-nitrophenyl substrate of the wild-type enzyme) [Quyen 2005]; substrate specificity of the recombinant and the wild-type enzyme, preference for triacylglycerides with short length fatty acids [Quyen 2005]
Metals and ions in Ralstonia sp.: Ca2+ (14% activation of recombinant refolded enzyme at 0.1 mM, 17% inhibition at 10 mM) [Quyen 2005]; Cu2+ (no activation of recombinant refolded enzyme at 10 mM and 1 mM, 14% at 0.1 mM) [Quyen 2005]; Mg2+ (10% activation of recombinant refolded enzyme at 1 mM, 15% inhibition at 10 mM) [Quyen 2005]; Mn2+ (22% activation of recombinant refolded enzyme at 10 mM) [Quyen 2005]; Sn2+ (no activation of recombinant refolded enzyme at 10 mM and 1 mM, 12% at 0.1 mM) [Quyen 2005]
Activators (+) in Ralstonia sp.: Dichloromethane (55% activation of recombinant refolded enzyme at 30% v/v, 67% at 10% v/v) [Quyen 2005]; dimethylformamide (28% activation of recombinant refolded enzyme at 10% v/v, 57% inhibition of recombinant refolded enzyme at 30% v/v) [Quyen 2005]; DMSO (64% activation of recombinant refolded enzyme at 10% v/v, no effect at 30% v/v) [Quyen 2005]; ethanol (43% activation of recombinant refolded enzyme at 10% v/v, and 44% inhibition at 30% v/v) [Quyen 2005]; ethanolamine (234% activation of recombinant refolded enzyme at 30% v/v, 37% at 10% v/v) [Quyen 2005]; ethyl acetate (98% activation of recombinant refolded enzyme at 30% v/v) [Quyen 2005]; hexane (53% activation of recombinant refolded enzyme at 10-30% v/v) [Quyen 2005]; Isopropanol (39% activation of recombinant refolded enzyme at 10% v/v, and 44% inhibition at 30% v/v) [Quyen 2005]; organic solvents induce the enzyme [Quyen 2005]; SDS (83% inhibition of the recombinant refolded enzyme at 5% w/v, 52% activation of the recombinant refolded enzyme at 1% w/v) [Quyen 2005]; tert-butanol (41% activation of recombinant refolded enzyme at 30% v/v) [Quyen 2005]; Triton X-100 (19-39% activation of the recombinant refolded enzyme at 0.2-1% w/v, 89% inhibition of the recombinant refolded enzyme at 5% w/v) [Quyen 2005]; Triton X-45 (42-45% activation of the recombinant refolded enzyme at 0.2-1% w/v, 31% inhibition of the recombinant refolded enzyme at 5% w/v) [Quyen 2005]; Tween 40 (recombinant refolded enzyme) [Quyen 2005]; Tween 60 (recombinant refolded enzyme) [Quyen 2005]; Tween 80 (recombinant refolded enzyme) [Quyen 2005]
Inhibitors (-) in Ralstonia sp.: 1-butanol (47% inhibition of recombinant refolded enzyme at 10% v/v) [Quyen 2005]; 2-mercaptoethanol (maximal inhibition of 32% at 1 mM of recombinant refolded enzyme) [Quyen 2005]; acetone (45% inhibition of recombinant refolded enzyme at 30% v/v) [Quyen 2005]; acetonitrile (60% inhibition of recombinant refolded enzyme at 30% v/v) [Quyen 2005]; Ca2+ (14% activation of recombinant refolded enzyme at 0.1 mM, 17% inhibition at 10 mM) [Quyen 2005]; diethyldicarbonate (15% inhibition of recombinant refolded enzyme at 10 mM) [Quyen 2005]; dimethylformamide (57% inhibition of recombinant refolded enzyme at 30% v/v, 28% activation of recombinant refolded enzyme at 10% v/v) [Quyen 2005]; EDTA (27-29% inhibition of recombinant refolded enzyme at 0.1-10 mM) [Quyen 2005]; ethanol (43% activation of recombinant refolded enzyme at 10% v/v, and 44% inhibition at 30% v/v) [Quyen 2005]; Fe3+ (14% inhibition of recombinant refolded enzyme at 10 mM, 23% at 1 mM, 18% at 0.1 mM) [Quyen 2005]; Isopropanol (39% activation of recombinant refolded enzyme at 10% v/v, and 44% inhibition at 30% v/v) [Quyen 2005]; Mg2+ (10% activation of recombinant refolded enzyme at 1 mM, 15% inhibition at 10 mM) [Quyen 2005]; PMSF (43% inhibition of recombinant refolded enzyme at 10 mM, 15% at 1 mM) [Quyen 2005]; SDS (52% activation of the recombinant refolded enzyme at 1% w/v, 83% inhibition of the recombinant refolded enzyme at 5% w/v) [Quyen 2005]; Triton X-100 (19-39% activation of the recombinant refolded enzyme at 0.2-1% w/v, 89% inhibition of the recombinant refolded enzyme at 5% w/v) [Quyen 2005]; Triton X-45 (42-45% activation of the recombinant refolded enzyme at 0.2-1% w/v, 31% inhibition of the recombinant refolded enzyme at 5% w/v) [Quyen 2005]; Zn2+ (70% inhibition of recombinant refolded enzyme at 10 mM, 66% at 1 mM, 35% at 0.1 mM) [Quyen 2005]
Subunits in Ralstonia sp.: x * 32500, recombinant enzyme [Quyen 2005]
Molecular weight in Ralstonia sp.: 32500 Da (x * 32500, recombinant enzyme) [Quyen 2005]
pH optimum in Ralstonia sp.: 10.8 (recombinant refolded enzyme, narrow optimum) [Quyen 2005]
pH range in Ralstonia sp.: 8.5-11.5 (about 20% of maximal activity at pH 10.0 and pH 11.0, recombinant refolded enzyme) [Quyen 2005]
Temperature optimum in Ralstonia sp.: 50-55 °C (recombinant refolded enzyme) [Quyen 2005]
Temperature range in Ralstonia sp.: 25-75 °C (about 20% of maximal activity at 25°C, 60% at 75°C, recombinant refolded enzyme) [Quyen 2005]
pH stability in Ralstonia sp.: 8-10.5 (52% remaining activity, recombinant refolded enzyme) [Quyen 2005]
Thermal stability in Ralstonia sp.: 45 °C (stable up to, recombinant refolded enzyme) [Quyen 2005]
Cloning in Ralstonia sp.: overexpression of LipA and a 56-amino acid truncated chaperone DELTALipBHis6 in Escherichia coli strain Bl21, LIpA in expressed in inclusion bodies [Quyen 2005]
Purification in Ralstonia sp.: recombinant wild-type LipA and a 56-amino acid truncated chaperone DELTALipBHis6 from Escherichia coli strain BL21 by nickel affinity chromatography [Quyen 2005]

Enzyme: EC 3.1.1.3: triacylglycerol lipase.
Protein in Oryza sativa: studied in [Bhardwaj 2001]; subspecies Indica, variant IR64 [Vijayakumar 2013]
Names used in Oryza sativa: lipase [Bhardwaj 2001, Vijayakumar 2013]; acylglycerol acylhydrolase [Vijayakumar 2013]; RBL [Vijayakumar 2013]
Protein in Bacillus subtilis: studied in [Jไger 1995]; gene lipA [Maruyama 2003]; isolated from tannery wastes [Hasan 2007]
Names used in Bacillus subtilis: lipase [Jไger 1995, Maruyama 2003]; mesophilic lipase [Hasan 2007]
Protein in Bacillus cereus: studied in [Chen 2007, Dutta 2009]
Names used in Bacillus cereus: enantioselective lipase [Chen 2007]; lipase [Dutta 2009]
Protein in Pseudomonas fragi: 22-39 B [Nishio 1987, Takahashi 1987]; lips (Q9EV86) (gene lips) [Alquati 2002]; studied in [Gatti-Lafranconi 2008]
Names used in Pseudomonas fragi: lipase [Alquati 2002, Gatti-Lafranconi 2008]; PFL [Alquati 2002]
Protein in Thermomyces lanuginosus: No. 3 [Che Omar 1987]; studied in [Maruyama 2003, Chew 2008, Martins 2013, Crooks 1995, Verdugo 2011, Babaki 2015, Firdaus 2016, Rodrigues 2010, Raita 2010]; LIP (O59952) [Poulsen 2005]
Names used in Thermomyces lanuginosus: lipase [Maruyama 2003, Poulsen 2005, Chew 2008]; triglyceride lipase [Poulsen 2005]; Lipozyme TL IM (commercial immobilized lipase) [Chew 2008]; tll [Martins 2013]
Protein in Ralstonia sp.: gene lipA [Quyen 2005]

References:
[Nishio 1987] Nishio, T.; Chikano, T.; Kamimura, M. Purification and some properties of lipase produced by Pseudomonas fragi 22.39 B (1987), Agric. Biol. Chem., 51, 181-186.
[Che Omar 1987] Che Omar, I.; Hayashi, M.; Nagai, S. Purification and some properties of a thermostable lipase from Humicola lanuginosa No. 3 (1987), Agric. Biol. Chem., 51, 37-45.
[Takahashi 1987] Takahashi, K.; Tamaura, Y.; Kodera, Y.; Mihama, T.; Saito, Y.; Inada, Y. Magnetic lipase active in organic solvents (1987), Biochem. Biophys. Res. Commun., 142, 291-296.
[Jไger 1995] Jไger, K.E.; Steinbuechel, A.; Jendrossek, D. Substrate specificities of bacterial polyhydroxyalkanoate depolymerases and lipases: bacterial lipases hydolyze poly(omega-hydroxyalkanoates) (1995), Appl. Environ. Microbiol., 61, 3113-3118.
[Maruyama 2003] Maruyama, T.; Nakajima, M.; Kondo, H.; Kawasaki, K.; Seki, M.; Goto, M. Can lipases hydrolyze a peptide bond? (2003), Enzyme Microb. Technol., 32, 655-657.
[Bhardwaj 2001] Bhardwaj, K.; Raju, A.; Rajasekharan, R. Identification, purification, and characterization of a thermally stable lipase from rice bran. A new member of the (phospho) lipase family (2001), Plant Physiol., 127, 1728-1738.
[Poulsen 2005] Poulsen, K.R.; Snabe, T.; Petersen, E.I.; Fojan, P.; Neves-Petersen, M.T.; Wimmer, R.; Petersen, S.B. Quantization of pH: evidence for acidic activity of triglyceride lipases (2005), Biochemistry, 44, 11574-11580.
[Alquati 2002] Alquati, C.; De Gioia, L.; Santarossa, G.; Alberghina, L.; Fantucci, P.; Lotti, M. The cold-active lipase of Pseudomonas fragi (2002), Eur. J. Biochem., 269, 3321-3328.
[Quyen 2005] Quyen, D.T.; Le, T.T.G.; Nguyen, T.T.; Oh, T.K.; Lee, J.K. High-level heterologous expression and properties of a novel lipase from Ralstonia sp. M1 (2005), Protein Expr. Purif., 39, 97-106.
[Hasan 2007] Hasan, F.; Shah, A.A.; Hameed, A. Purification and characterization of a mesophilic lipase from Bacillus subtilis FH5 stable at high temperature and pH (2007), Acta Biol. Hung., 58, 115-132.
[Chen 2007] Chen, S.; Qian, L.; Shi, B. Purification and properties of enantioselective lipase from a newly isolated Bacillus cereus C71 (2007), Process Biochem., 42, 988-994.
[Dutta 2009] Dutta, S.; Ray, L. Production and characterization of an alkaline thermostable crude lipase from an isolated strain of Bacillus cereus C(7) (2009), Appl. Biochem. Biotechnol., 159, 142-154.
[Chew 2008] Chew, Y.H.; Chua, L.S.; Cheng, K.K.; Sarmidi, M.R.; Aziz, R.A.; Lee, C.T. Kinetic study on the hydrolysis of palm olein using immobilized lipase (2008), Biochem. Eng. J., 39, 516-520.
[Gatti-Lafranconi 2008] Gatti-Lafranconi, P.; Caldarazzo, S.M.; Villa, A.; Alberghina, L.; Lotti, M. Unscrambling thermal stability and temperature adaptation in evolved variants of a cold-active lipase (2008), FEBS Lett., 582, 2313-2318.
[Vijayakumar 2013] Vijayakumar, K.R.; Gowda, L.R. Rice (Oryza sativa) lipase: molecular cloning, functional expression and substrate specificity (2013), Protein Expr. Purif., 88, 67-79.
[Martins 2013] Martins, A.B.; Friedrich, J.L.; Cavalheiro, J.C.; Garcia-Galan, C.; Barbosa, O.; Ayub, M.A.; Fernandez-Lafuente, R.; Rodrigues, R.C. Improved production of butyl butyrate with lipase from Thermomyces lanuginosus immobilized on styrene-divinylbenzene beads (2013), Biores. Technol., 134, 417-422 .
[Crooks 1995] Crooks, G.E.; Rees, G.D.; Robinson, B.H.; Svensson, M.; Stephenson, G.R. Comparison of hydrolysis and esterification behavior of Humicola lanuginosa and Rhizomucor miehei lipases in AOT-stabilized water-in-oil microemulsions II. Effect of temperature on reaction kinetics and general considerations of stability and productivit (1995), Biotechnol. Bioeng., 48, 190-196 .
[Verdugo 2011] Verdugo, C.; Luna, D.; Posadillo, A.; Sancho, E.; Rodriguez, S.; Bautista, F.; Luque, R.; Marinas, J.; Romero, A. Production of a new second generation biodiesel with a low cost lipase derived from Thermomyces lanuginosus Optimization by response surface methodology (2011), Catal. Today, 167, 107-112 .
[Babaki 2015] Babaki, M.; Yousefi, M.; Habibi, Z.; Mohammadi, M.; Brask, J. Effect of water, organic solvent and adsorbent contents on production of biodiesel fuel from canola oil catalyzed by various lipases immobilized on epoxy-functionalized silica as low cost biocatalyst (2015), J. Mol. Catal. B, 120, 93-99 .
[Firdaus 2016] Firdaus, M.; Brask, J.; Nielsen, P.; Guo, Z.; Fedosov, S. Kinetic model of biodiesel production catalyzed by free liquid lipase from Thermomyces lanuginosus (2016), J. Mol. Catal. B, 133, 55-64 .
[Rodrigues 2010] Rodrigues, R.; Pessela, B.; Volpato, G.; Fernandez-Lafuente, R.; Guisan, J.; Ayub, M. Two step ethanolysis A simple and efficient way to improve the enzymatic biodiesel synthesis catalyzed by an immobilized-stabilized lipase from Thermomyces lanuginosus (2010), Process Biochem., 45, 1268-1273 .
[Raita 2010] Raita, M.; Champreda, V.; Laosiripojana, N. Biocatalytic ethanolysis of palm oil for biodiesel production using microcrystalline lipase in tert-butanol system (2010), Process Biochem., 45, 829-834 .